Cdkn2c (MGI:MGI:105388)
Organism: Mus musculus
Type: Gene Ontology causal activity model

Annotated activities:
- Cdkn2c has cyclin-dependent protein serine/threonine kinase inhibitor activity [direct assay: PMID 7739547]
- Cdkn2c acts causally upstream of or within negative regulation of cell population proliferation [genetic interaction: PMID 17409423]
- Cdkn2c acts causally upstream of or within negative regulation of cyclin-dependent protein serine/threonine kinase activity [direct assay: PMID 7739547]
- Cdkn2c has protein kinase binding; input Cdk6 [physical interaction: PMID 7739547]
- Cdkn2c has protein kinase binding; input Cdk4 [physical interaction: PMID 7739547]